mir9-3 (ZFIN:ZDB-MIRNAG-081013-2)
GO-CAM causal activity model. Organism: Danio rerio.

Annotated activities:
- mir9-3 acts causally upstream of or within response to ethanol [direct assay: PMID 23800254]
- mir9-3 acts causally upstream of or within head development [mutant phenotype: PMID 23800254]